(GlcNAc)4(Man)3(Asn)1 (cpd21512) in ModelSEED biochemistry

KEGG G00015

Formed in:
- UDP-N-acetylglucosamine + (GlcNAc)3(Man)3(Asn)1 <=> UDP + (GlcNAc)4(Man)3(Asn)1 (rxn39575)
Consumed in:
- GDP-L-fucose + (GlcNAc)4(Man)3(Asn)1 <=> GDP + (GlcNAc)4(LFuc)1(Man)3(Asn)1 (rxn31713, EC 2.4.1.214)
- UDP-xylose + (GlcNAc)4(Man)3(Asn)1 <=> UDP + (GlcNAc)4(Man)3(Xyl)1(Asn)1 (rxn31714, EC 2.4.2.38)
- UDP-N-acetylglucosamine + (GlcNAc)4(Man)3(Asn)1 <=> UDP + (GlcNAc)5(Man)3(Asn)1 (rxn39576)
- UDP-N-acetylglucosamine + (GlcNAc)4(Man)3(Asn)1 <=> UDP + (GlcNAc)5(Man)3(Asn)1 (rxn39577)
- GDP-L-fucose + (GlcNAc)4(Man)3(Asn)1 <=> GDP + (GlcNAc)4(LFuc)1(Man)3(Asn)1 (rxn39578)
- UDP-N-acetylglucosamine + (GlcNAc)4(Man)3(Asn)1 <=> UDP + (GlcNAc)5(Man)3(Asn)1 (rxn39840)
- UDP-N-acetylglucosamine + (GlcNAc)4(Man)3(Asn)1 <=> UDP + (GlcNAc)5(Man)3(Asn)1 (rxn39841)